UDP-alpha-D-glucose:neamine alpha-D-glucosyltransferase
KEGG reaction R11272

Equation:
UDP-glucose + Neamine <=> UDP + 3''-Deamino-3''-hydroxykanamycin B

Compounds:
- UDP (C00015, C9H14N2O12P2)
- UDP-glucose (C00029, C15H24N2O17P2)
- Neamine (C01441, C12H26N4O6)
- 3''-Deamino-3''-hydroxykanamycin B (C21254, C18H36N4O11)

Substrate-product pairs:
- UDP / UDP-glucose (RC00005)
- Neamine / 3''-Deamino-3''-hydroxykanamycin B (RC00049)

Pathways:
- Neomycin, kanamycin and gentamicin biosynthesis (map00524)

Enzymes:
- 2'-deamino-2'-hydroxyneamine 1-alpha-D-kanosaminyltransferase (EC 2.4.1.301)

Orthologs:
- 2'-deamino-2'-hydroxyneamine 1-alpha-D-kanosaminyltransferase (kanE, kanM2, K20573)
